Adm (MGI:MGI:108058)
Organism: Mus musculus
Type: Gene Ontology causal activity model

Annotated activities:
- Adm acts causally upstream of or within spongiotrophoblast layer development (results in development of extraembryonic component) [mutant phenotype: PMID 16981008]
- Adm acts causally upstream of or within neural tube closure [mutant phenotype: PMID 16981008]
- Adm acts causally upstream of or within branching involved in labyrinthine layer morphogenesis [mutant phenotype: PMID 16981008]
- Adm acts causally upstream of or within developmental growth [mutant phenotype: PMID 16981008]
- Adm acts causally upstream of or within heart development (results in development of heart) [mutant phenotype: PMID 16981008]
- Adm acts causally upstream of or within positive regulation of cell population proliferation [mutant phenotype: PMID 16537897]